Type: synthetic organic

Targets:
- CoV 3C-like (main) protease (inhibitor, inhibition; pIC50 7.1; mers-cov)
- CoV 3C-like (main) protease (inhibitor, inhibition; pIC50 8.7; sars-cov-2)

Ligand: ASAP-0017445